Possible Homo sapiens genes, matched automatically to the figure's text: GRB2, IGF1R, PTEN, RHEB, PDK1, TSC2, TSC1

Caption: Alpelisib inhibits the class I p110a isoform and Everolimus inhibits the mTORC1 complex, thereby preventing downstream signaling of PI3K/Akt/mTOR signaling pathway. IR insülin receptor, IGF-1R insülin like growth factor 1 receptor, HER human epidermal growth factor receptor, GRB2 growth factor receptor-bound protein 2, MEK MAP kinase kinase, PIP2 phosphatidylinositol 4,5-bisphosphate, PIP3 phosphatidylinositol 3,4,5-triphosphate, PTEN tumor suppressor phosphatase and tensin homolog deleted on chromosome 10, PDK1 3-Phosphoinositide-dependent protein kinase-1, TSC tuberous sclerosis complex, mTORC1 mTOR complex 1 (adapted from “PI3K/Akt, RAS/MAPK, JAK/STAT Signaling”, by BioRender.com (2022). Retrieved from https://app.biorender.com/biorender-templates)
Paper: Molecular perspective on targeted therapy in breast cancer: a review of current status. Busra Demir Cetinkaya, et al. Med Oncol. 2022;39(10):149. PMC9281252, F4
Pathway figure: Molecular perspective on targeted therapy in breast cancer: a review of current status
